Organisms with evidence: Arabidopsis thaliana col, Catharanthus roseus, Cucumis sativus, Hypericum androsaemum, Hypericum calycinum, Nicotiana tabacum, Petunia x hybrida, Streptomyces maritimus
Source: MetaCyc

Reactions in order:
1. L-phenylalanine => cinnamate + ammonium (EC 4.3.1.25, 4.3.1.24)
   enzyme: phenylalanine ammonia lyase [Ustilago maydis], encoded by PAL1 (UMAG_00078); cofactors: 3,5-dihydro-5-methylidene-4H-imidazol-4-one
   enzyme: phenylalanine ammonia lyase [Streptomyces maritimus], encoded by encP (Q9KHJ9); cofactors: 3,5-dihydro-5-methylidene-4H-imidazol-4-one
   enzyme: phenylalanine ammonia lyase, gene not recorded; cofactors: 3,5-dihydro-5-methylidene-4H-imidazol-4-one
   enzyme: phenylalanine ammonia-lyase [Rhodotorula glutinis], encoded by PAL (Q2VMT1); cofactors: 3,5-dihydro-5-methylidene-4H-imidazol-4-one
   enzyme: phenylalanine ammonia lyase [Arabidopsis thaliana], encoded by PAL1
2. cinnamate + coenzyme A + ATP => cinnamoyl-CoA + AMP + diphosphate (EC 6.2.1.-)
   enzyme: cinnamate:CoA ligase [Hypericum calycinum], encoded by CNL (J9ZU73); activated by K+, Mg2+; inhibited by Cu2+; located in peroxisome
   enzyme: cinnamate:CoA ligase [Streptomyces maritimus], encoded by encH (Q9KHL1)
   enzyme: trans-cinnamate:CoA ligase [Petunia x hybrida], encoded by CNL (I3PB36); located in peroxisome
   enzyme: cinnamate:CoA ligase, gene not recorded

Genes (5): PAL1, encP, PAL, CNL, encH

This is the pathway cinnamoyl-CoA biosynthesis

Identifier: PWY-6457
Synonyms: cinnamoyl-coenzyme A biosynthesis
Pathway class: Aromatic Compound Biosynthesis; Cinnamate Biosynthesis
Part of: benzoate biosynthesis I (CoA-dependent, beta-oxidative); benzoate biosynthesis III (CoA-dependent, non-beta-oxidative)
Linked pathways: salicylate -> volatile benzenoid biosynthesis I (ester formation); benzoyl-CoA -> volatile benzenoid biosynthesis I (ester formation)
Expected taxonomic range: Embryophyta; Bacteria
References: PMID 19896942, 19258320, 14458851, 16456646, 17612622, 12502351, 12082112, 12511484

Summary:
General Background

(E)-cinnamoyl-CoA and the closely related compound, 4-coumaryl-CoA are important precursors to a number of compound classes, including phenylpropanoids, flavonoids, and volatile benzenoids in plants and polyketides in plants and bacteria [PMID 12502351, 19258320]. Members of these classes can play many roles, for instance as defense, signaling, pigment, and aroma compounds.

About This Pathway

Both (E)-cinnamoyl-CoA and 4-coumaryl-CoA are derived from trans-cinnamate produced from L-phenylalanine by the activity of a phenylalanine ammonia lysase (PAL). Their only structural difference is the presence of a hydroxyl group in the 4-position on the benzene ring. If the hydroxyl group is added directly to trans-cinnamate, then 4-coumaryl-CoA can be made without a (E)-cinnamoyl-CoA intermediate (see phenylpropanoid biosynthesis, initial reactions and phenylpropanoid biosynthesis). However, as shown in this pathway, trans-cinnamate can be also be a direct substrate for a CoA ligase. In some cases, the (E)-cinnamoyl-CoA generated by this enzyme may be used directly in secondary metabolic pathways (e.g. benzoate biosynthesis I (CoA-dependent, β-oxidative), pinobanksin biosynthesis), however, it may also be used to produce 4-coumaryl-CoA through a late hydroxylation (e.g. curcuminoid biosynthesis).

Although PAL has been well-characterized in plants since its initial discovery in 1961 [PMID 14458851], it wasn't until much later than an enzyme believed to be responsible for catalyzing the second step in this pathway was first identified in bacteria [PMID 12502351].

In plants, the first step in this pathway is often rate limiting, for example, in the production of flavonoids. Therefore, expression levels and activity levels of PAL are often highly regulated and changes are induced by different stresses (rev. in [PMID 17612622], ex. in [PMID 16456646]).
